Curated chemical-gene interactions, Comparative Toxicogenomics Database
Organism: Gobiocypris rarus

Effects on cell and tissue processes:
- [bisphenol A affects lipid metabolic process] which results in decreased abundance of the compound, in Testis (PMID 37742580)

Compound: Phosphatidylglycerols (MeSH D010715)
